Heat stress modulated ubiquitin dependent protein degradation pathway in tall fescue
Transcriptomic profiling of tall fescue in response to heat stress and improved thermotolerance by melatonin and 24-epibrassinolide. Mohammad Nur Alam, et al. BMC Genomics. 2018;19:224. PMC5870388, F9

Heat stress modulated ubiquitin dependent protein degradation pathway in tall fescue. The pathway was generated using MapMAN software (Version 3. 6.0RC1). Totally 344 genes were involved in ubiquitin dependent protein degradation pathway (Additional file : Table S5). Each square means a gene. Red color means up-regulation and blue color means down-regulation

Text mining of the figure suggests these Homo sapiens genes: ZUP1, APC, PROC, ECT
